Text mining of the figure suggests these Homo sapiens genes: PDCD1, EBP, NFKB1

Caption: TAMs control the switch of immunostimulation and immunosuppression by PI3Kγ. Tumor cells secrete regulatory molecules to reprogram TAMs to a tumor-promoting phenotype. TAMs integrate these signals through PI3Kγ, which switches on the transcriptional activity of C/EBP while switching off that of NF-κB. Each of the transcription factors regulates a program that respectively inhibits or promotes the immunosurveilance by cytotoxic T lymphocytes (CTLs). Targeting PI3Kγ signaling by genetic ablation (scissors) or kinase inhibitors (KIs) tilt the balance of the immune microenvironment to enhance CTL activities and inhibit tumor growth and metastasis. Tumor cells, TAMs and other stromal cells can inhibit CTLs via the PD1 pathway. Simultaneous targeting of the two pathways has a further elevated effect on the treatment of cancer in mouse models.
Paper: Inhibiting macrophage PI3Kγ to enhance immunotherapy. Wei Zheng, et al. Cell Res. 2016 Dec;26(12):1267-1268. PMC5143418, Figure 1
Pathway figure: TAMs control the switch of immunostimulation and immunosuppression by PI3KG
